NanG5, Glycosyltransferase (MITE MITE0000446; uniprot UPI000019B37E, genpept AAP42861.1)

Organism: Streptomyces nanchangensis
Cluster: nanchangmycin (MIBiG BGC0000105)

Reaction 1: glycosylation. NanG5 represents a glycosyltransferase that attaches the deoxysugar moiety (4-O-methyl-L-rhodinose) to the nanchangmycin aglycone at C-19
  *C(=O)C(C)CC(C)C(=O)C(C)CC(C)C1OC2(CCC(C)(C3CC(O)C(C)C4(OC(C5OC(O)(CO)C(C)CC5C)CC4C)O3)O2)CC(O)C1C => *C(=O)C(C)CC(C)C(=O)C(C)CC(C)C1OC2(CCC(C)(C3CC(OC4CCC(OC)C(C)O4)C(C)C4(OC(C5OC(O)(CO)C(C)CC5C)CC4C)O3)O2)CC(O)C1C (ACP-bound nanchangmycin aglycone is glycosylated with 4-O-methyl-L-rhodinose at the C-19 hydroxyl under the control of NanG5, before final hydrolytic release of nanchangmycin by the NanE thioesterase.) [intermediate]
  reaction SMARTS: [#6:1]-[#6:2](-[#6:41](-[#6:43](-[#6:45]-[#6:46](-[#6:48](-[*])=[#8:49])-[#6:47])-[#6:44])=[#8:42])-[#6:3]-[#6:4](-[#6:6]1-[#6:39](-[#6:40])-[#6:37](-[#8:38])-[#6:36]-[#6:8]2(-[#8:35]-[#6:11](-[#6:13]3-[#8:34]-[#6:18]4(-[#6:32](-[#6:33])-[#6:31]-[#6:20](-[#6:21]5-[#6:29](-[#6:30])-[#6:28]-[#6:26](-[#6:27])-[#6:23](-[#8:25])(-[#6:24]-[#8:51])-[#8:22]-5)-[#8:19]-4)-[#6:16](-[#6:17])-[#6:15](-[#8:52])-[#6:14]-3)(-[#6:12])-[#6:10]-[#6:9]-2)-[#8:7]-1)-[#6:5]>>[#6:48](-[*])(-[#6:46](-[#6:47])-[#6:45]-[#6:43](-[#6:44])-[#6:41](=[#8:42])-[#6:2](-[#6:3]-[#6:4](-[#6:6]1-[#6:39](-[#6:40])-[#6:37](-[#8:38])-[#6:36]-[#6:8]2(-[#8:35]-[#6:11](-[#6:13]3-[#8:34]-[#6:18]4(-[#6:32](-[#6:33])-[#6:31]-[#6:20](-[#6:21]5-[#6:29](-[#6:30])-[#6:28]-[#6:26](-[#6:27])-[#6:23](-[#6:24]-[#8:51])(-[#8:25])-[#8:22]-5)-[#8:19]-4)-[#6:16](-[#6:17])-[#6:15](-[#8:52]-[#6]4-[#8]-[#6](-[#6])-[#6](-[#8]-[#6])-[#6]-[#6]-4)-[#6:14]-3)(-[#6:12])-[#6:10]-[#6:9]-2)-[#8:7]-1)-[#6:5])-[#6:1])=[#8:49]
  evidence: Inference from genomic data and chemical structure, Knock-out studies; doi:10.1016/S1074-5521(03)00092-9, doi:10.1016/j.chembiol.2008.04.006

References: doi:10.1016/S1074-5521(03)00092-9, doi:10.1016/j.chembiol.2008.04.006